1-O-hexadecyl-2-(5Z,8Z,11Z,14Z-eicosatetraenoyl)-sn-glycerol (cpd40830) in ModelSEED biochemistry

formula C39H70O4, charge 0; SMILES CCCCC/C=C\C/C=C\C/C=C\C/C=C\CCCC(=O)O[C@@H](CO)COCCCCCCCCCCCCCCCC; InChIKey XJABYZRQSHIMPE-ZJLQSMOZSA-N

Synonyms: (2S)-1-(hexadecyloxy)-3-hydroxypropan-2-yl (5Z,8Z,11Z,14Z)-icosa-5,8,11,14-tetraenoate; 1-hexadecyl-2-(5Z,8Z,11Z,14Z)-eicosatetraenoyl-sn-glycerol; 1-hexadecyl-2-(5Z,8Z,11Z,14Z)-icosatetraenoyl-sn-glycero; 1-palmityl-2-arachidonoyl diglyceride; DG O-16:0/20:4(omega-6)

ChEBI 77184

Consumed in:
- ATP + 1-O-hexadecyl-2-(5Z,8Z,11Z,14Z-eicosatetraenoyl)-sn-glycerol <=> ADP + H+ + 1-O-hexadecyl-2-(5Z,8Z,11Z,14Z-eicosatetraenoyl)-sn-glycero-3-phosphate (rxn51166)
- CDPcholine + 1-O-hexadecyl-2-(5Z,8Z,11Z,14Z-eicosatetraenoyl)-sn-glycerol <=> CMP + H+ + 1-O-hexadecyl-2-(5Z,8Z,11Z,14Z)-eicosatetraenoyl-sn-glycero-3-phosphocholine (rxn53690)